Choline (part 14 of 28)
Mus musculus, Comparative Toxicogenomics Database, MeSH D002794

- PANX1 gene mutant form inhibits the reaction [[Dietary Fats co-treated with Choline deficiency] results in increased expression of LGALS3BP mRNA] (PMID 29246445)
- [Methionine deficiency co-treated with Choline deficiency co-treated with Folic Acid deficiency] results in increased expression of LGI2 mRNA (PMID 20938992)
- [Methionine deficiency co-treated with Choline deficiency co-treated with Folic Acid deficiency] results in increased expression of LGMN mRNA (PMID 20938992)
- [Methionine deficiency co-treated with Choline deficiency co-treated with Folic Acid deficiency] results in decreased expression of LGR4 mRNA (PMID 20938992)
- [Methionine deficiency co-treated with Choline deficiency co-treated with Folic Acid deficiency] results in decreased methylation of LGR5 gene (PMID 20938992)
- [Methionine deficiency co-treated with Choline deficiency co-treated with Folic Acid deficiency] results in increased methylation of LHFPL4 gene (PMID 20938992)
- [Methionine deficiency co-treated with Choline deficiency co-treated with Folic Acid deficiency] results in increased expression of LHFPL6 mRNA (PMID 20938992)
- [Methionine deficiency co-treated with Choline deficiency co-treated with Folic Acid deficiency] results in decreased methylation of LHX3 gene (PMID 20938992)
- [Methionine deficiency co-treated with Choline deficiency co-treated with Folic Acid deficiency] results in decreased expression of LHX6 mRNA (PMID 20938992)
- [Methionine deficiency co-treated with Choline deficiency co-treated with Folic Acid deficiency] results in increased methylation of and results in decreased expression of LHX6 (PMID 20938992)
- [Methionine deficiency co-treated with Choline deficiency co-treated with Folic Acid deficiency] results in increased methylation of LHX6 gene (PMID 20938992)
- [Methionine deficiency co-treated with Choline deficiency co-treated with Folic Acid deficiency] results in decreased methylation of LHX8 gene (PMID 20938992)
- [Methionine deficiency co-treated with Choline deficiency co-treated with Folic Acid deficiency] results in increased methylation of LHX9 gene (PMID 20938992)
- [Methionine deficiency co-treated with Choline deficiency co-treated with Folic Acid deficiency] results in decreased methylation of LIFR gene (PMID 20938992)
- [Methionine deficiency co-treated with Choline deficiency co-treated with Folic Acid deficiency] results in increased expression of LIG1 mRNA (PMID 22872676)
- [Methionine deficiency co-treated with Choline deficiency co-treated with Folic Acid deficiency] results in increased expression of LILRB3 mRNA (PMID 20938992)
- [Methionine deficiency co-treated with Choline deficiency co-treated with Folic Acid deficiency] results in increased expression of LILRB4 mRNA (PMID 20938992)
- [Dietary Fats co-treated with Choline deficiency] results in increased expression of LILRB4A mRNA (PMID 29246445)
- PANX1 gene mutant form inhibits the reaction [[Dietary Fats co-treated with Choline deficiency] results in increased expression of LILRB4A mRNA] (PMID 29246445)
- [Methionine deficiency co-treated with Choline deficiency co-treated with Folic Acid deficiency] results in decreased methylation of LIMD2 gene (PMID 20938992)
- [Methionine deficiency co-treated with Choline deficiency co-treated with Folic Acid deficiency] results in increased methylation of LINGO1 gene (PMID 20938992)
- [Choline deficiency co-treated with Methionine deficiency] results in increased phosphorylation of LIPE protein (PMID 25178843)
- Methionine inhibits the reaction [[Choline deficiency co-treated with Methionine deficiency] results in increased phosphorylation of LIPE protein] (PMID 25178843)
- [Dietary Fats co-treated with Choline deficiency] results in increased expression of LIPG mRNA (PMID 29246445)
- PANX1 gene mutant form inhibits the reaction [[Dietary Fats co-treated with Choline deficiency] results in increased expression of LIPG mRNA] (PMID 29246445)
- [Methionine deficiency co-treated with Choline deficiency co-treated with Folic Acid deficiency] results in increased expression of LIPH mRNA (PMID 20938992)
- [Methionine deficiency co-treated with Choline deficiency co-treated with Folic Acid deficiency] results in decreased methylation of LLGL2 gene (PMID 20938992)
- [Methionine deficiency co-treated with Choline deficiency co-treated with Folic Acid deficiency] results in increased methylation of LMAN1 gene (PMID 20938992)
- [Methionine deficiency co-treated with Choline deficiency co-treated with Folic Acid deficiency] results in increased methylation of LMO1 gene (PMID 20938992)
- [Methionine deficiency co-treated with Choline deficiency co-treated with Folic Acid deficiency] results in decreased methylation of LMO7 gene (PMID 20938992)
- [Methionine deficiency co-treated with Choline deficiency co-treated with Folic Acid deficiency] results in decreased methylation of LMTK2 gene (PMID 20938992)
- [Methionine deficiency co-treated with Choline deficiency co-treated with Folic Acid deficiency] results in decreased methylation of LMX1A gene (PMID 20938992)
- [Methionine deficiency co-treated with Choline deficiency co-treated with Folic Acid deficiency] results in increased expression of LNX1 mRNA (PMID 20938992)
- [Methionine deficiency co-treated with Choline deficiency co-treated with Folic Acid deficiency] results in increased methylation of LNX2 gene (PMID 20938992)
- [Methionine deficiency co-treated with Choline deficiency co-treated with Folic Acid deficiency] results in increased methylation of LONP1 gene (PMID 20938992)
- [Methionine deficiency co-treated with Choline deficiency co-treated with Folic Acid deficiency] results in decreased methylation of and results in increased expression of LONRF3 (PMID 20938992)
- [Methionine deficiency co-treated with Choline deficiency co-treated with Folic Acid deficiency] results in decreased methylation of LONRF3 gene (PMID 20938992)
- [Methionine deficiency co-treated with Choline deficiency co-treated with Folic Acid deficiency] results in increased expression of LONRF3 mRNA (PMID 20938992)
- [Methionine deficiency co-treated with Choline deficiency co-treated with Folic Acid deficiency] results in decreased methylation of and results in increased expression of LOXL1 (PMID 20938992)
- [Methionine deficiency co-treated with Choline deficiency co-treated with Folic Acid deficiency] results in decreased methylation of LOXL1 gene (PMID 20938992)
- [Methionine deficiency co-treated with Choline deficiency co-treated with Folic Acid deficiency] results in increased expression of LOXL1 mRNA (PMID 20938992)
- [Methionine deficiency co-treated with Choline deficiency co-treated with Folic Acid deficiency] results in increased expression of LOXL2 mRNA (PMID 20938992)
- [Methionine deficiency co-treated with Choline deficiency co-treated with Folic Acid deficiency] results in decreased methylation of LPAR1 gene (PMID 20938992)
- [Methionine deficiency co-treated with Choline deficiency co-treated with Folic Acid deficiency] results in increased expression of LPAR1 mRNA (PMID 20938992)
- [Methionine deficiency co-treated with Choline deficiency co-treated with Folic Acid deficiency] results in increased expression of LPCAT1 mRNA (PMID 20938992)
- [Methionine deficiency co-treated with Choline deficiency co-treated with Folic Acid deficiency] results in increased expression of LPCAT2 mRNA (PMID 20938992)
- [Methionine deficiency co-treated with Choline deficiency co-treated with Folic Acid deficiency] results in increased expression of LPIN3 mRNA (PMID 20938992)
- alisol A 24-acetate inhibits the reaction [[Methionine deficiency co-treated with Choline deficiency] results in decreased expression of LPL mRNA] (PMID 27773935)
- Chenodeoxycholic Acid inhibits the reaction [[Methionine deficiency co-treated with Choline deficiency] results in decreased expression of LPL mRNA] (PMID 27773935)
- [Choline deficiency co-treated with Folic Acid deficiency co-treated with Methionine deficiency] results in increased expression of LPL mRNA (PMID 29127188)
- [Choline deficiency co-treated with Methionine deficiency] results in increased expression of LPL mRNA (PMID 25178843)
- Choline inhibits the reaction [[Choline deficiency co-treated with Methionine deficiency] results in increased expression of LPL mRNA] (PMID 25178843)
- [Dietary Fats co-treated with Choline deficiency] results in increased expression of LPL mRNA (PMID 29246445)
- [Methionine deficiency co-treated with Choline deficiency co-treated with Folic Acid deficiency] results in increased expression of LPL mRNA (PMID 20938992)
- [Methionine deficiency co-treated with Choline deficiency] results in decreased expression of LPL mRNA (PMID 27773935)
- Methionine inhibits the reaction [[Choline deficiency co-treated with Methionine deficiency] results in increased expression of LPL mRNA] (PMID 25178843)
- PANX1 gene mutant form inhibits the reaction [[Dietary Fats co-treated with Choline deficiency] results in increased expression of LPL mRNA] (PMID 29246445)
- pregna-4,17-diene-3,16-dione inhibits the reaction [alisol A 24-acetate inhibits the reaction [[Methionine deficiency co-treated with Choline deficiency] results in decreased expression of LPL mRNA]] (PMID 27773935)
- [Methionine deficiency co-treated with Choline deficiency co-treated with Folic Acid deficiency] results in increased methylation of LPP gene (PMID 20938992)
- [Methionine deficiency co-treated with Choline deficiency co-treated with Folic Acid deficiency] results in increased expression of LPXN mRNA (PMID 20938992)
- [Methionine co-treated with Choline co-treated with Folic Acid co-treated with Betaine co-treated with Vitamin B 12 co-treated with Zinc co-treated with Phenobarbital] results in increased expression of LRATD1 mRNA (PMID 33549593)
- [Methionine deficiency co-treated with Choline deficiency co-treated with Folic Acid deficiency] results in increased methylation of LRBA gene (PMID 20938992)
- [Methionine deficiency co-treated with Choline deficiency co-treated with Folic Acid deficiency] results in decreased methylation of LRFN1 gene (PMID 20938992)
- [Methionine deficiency co-treated with Choline deficiency co-treated with Folic Acid deficiency] results in increased expression of LRFN4 mRNA (PMID 20938992)
- [Methionine deficiency co-treated with Choline deficiency co-treated with Folic Acid deficiency] results in decreased methylation of LRG1 gene (PMID 20938992)
- [Methionine deficiency co-treated with Choline deficiency co-treated with Folic Acid deficiency] results in increased expression of LRP11 mRNA (PMID 20938992)
- [Methionine deficiency co-treated with Choline deficiency co-treated with Folic Acid deficiency] results in increased expression of LRP12 mRNA (PMID 20938992)
- [Methionine deficiency co-treated with Choline deficiency co-treated with Folic Acid deficiency] results in decreased methylation of and results in increased expression of LRRC1 (PMID 20938992)
- [Methionine deficiency co-treated with Choline deficiency co-treated with Folic Acid deficiency] results in decreased methylation of LRRC1 gene (PMID 20938992)
- [Methionine deficiency co-treated with Choline deficiency co-treated with Folic Acid deficiency] results in increased expression of LRRC1 mRNA (PMID 20938992)
- [Methionine deficiency co-treated with Choline deficiency co-treated with Folic Acid deficiency] results in decreased methylation of LRRC15 gene (PMID 20938992)
- [Methionine deficiency co-treated with Choline deficiency co-treated with Folic Acid deficiency] results in increased expression of LRRC19 mRNA (PMID 20938992)
- [Methionine deficiency co-treated with Choline deficiency co-treated with Folic Acid deficiency] results in decreased methylation of LRRC20 gene (PMID 20938992)
- [Methionine co-treated with Choline co-treated with Folic Acid co-treated with Betaine co-treated with Vitamin B 12 co-treated with Zinc co-treated with Phenobarbital] results in increased expression of LRRC24 mRNA (PMID 33549593)
- [Methionine deficiency co-treated with Choline deficiency co-treated with Folic Acid deficiency] results in decreased methylation of LRRC24 gene (PMID 20938992)
- [Methionine deficiency co-treated with Choline deficiency co-treated with Folic Acid deficiency] results in increased expression of LRRC27 mRNA (PMID 20938992)
- [Methionine deficiency co-treated with Choline deficiency co-treated with Folic Acid deficiency] results in increased methylation of LRRC27 gene (PMID 20938992)
- [Methionine deficiency co-treated with Choline deficiency co-treated with Folic Acid deficiency] results in decreased methylation of LRRC4 gene (PMID 20938992)
- [Methionine deficiency co-treated with Choline deficiency co-treated with Folic Acid deficiency] results in increased expression of LRRC49 mRNA (PMID 20938992)
- [Methionine deficiency co-treated with Choline deficiency co-treated with Folic Acid deficiency] results in increased methylation of and results in decreased expression of LRRC56 (PMID 20938992)
- [Methionine deficiency co-treated with Choline deficiency co-treated with Folic Acid deficiency] results in increased methylation of LRRC56 gene (PMID 20938992)
- [Methionine deficiency co-treated with Choline deficiency co-treated with Folic Acid deficiency] results in decreased methylation of LRRC8D gene (PMID 20938992)
- [Methionine deficiency co-treated with Choline deficiency co-treated with Folic Acid deficiency] results in increased expression of LRRC8E mRNA (PMID 20938992)
- [Methionine deficiency co-treated with Choline deficiency co-treated with Folic Acid deficiency] results in decreased methylation of LRRN1 gene (PMID 20938992)
- [Methionine deficiency co-treated with Choline deficiency co-treated with Folic Acid deficiency] results in increased methylation of LRRN2 gene (PMID 20938992)
- [Methionine deficiency co-treated with Choline deficiency co-treated with Folic Acid deficiency] results in decreased methylation of LRRTM1 gene (PMID 20938992)
- [Methionine deficiency co-treated with Choline deficiency co-treated with Folic Acid deficiency] results in decreased expression of LRSAM1 mRNA (PMID 20938992)
- [Methionine deficiency co-treated with Choline deficiency co-treated with Folic Acid deficiency] results in increased methylation of LRTM2 gene (PMID 20938992)
- [Methionine deficiency co-treated with Choline deficiency co-treated with Folic Acid deficiency] results in increased methylation of LRWD1 gene (PMID 20938992)
- [Methionine deficiency co-treated with Choline deficiency co-treated with Folic Acid deficiency] results in decreased methylation of LSM11 gene (PMID 20938992)
- [Methionine deficiency co-treated with Choline deficiency co-treated with Folic Acid deficiency] results in increased methylation of LSM12 gene (PMID 20938992)
- [Methionine deficiency co-treated with Choline deficiency co-treated with Folic Acid deficiency] results in increased expression of LSP1 mRNA (PMID 20938992)
- [Methionine deficiency co-treated with Choline deficiency co-treated with Folic Acid deficiency] results in decreased methylation of LTB4R2 gene (PMID 20938992)
- [Methionine deficiency co-treated with Choline deficiency co-treated with Folic Acid deficiency] results in increased expression of LTBP1 mRNA (PMID 20938992)
- [Methionine deficiency co-treated with Choline deficiency co-treated with Folic Acid deficiency] results in increased expression of LTBP2 mRNA (PMID 20938992)
- [Methionine deficiency co-treated with Choline deficiency co-treated with Folic Acid deficiency] results in increased expression of LTBP3 mRNA (PMID 20938992)
- [Methionine deficiency co-treated with Choline deficiency co-treated with Folic Acid deficiency] results in increased methylation of LTBP4 gene (PMID 20938992)
- [Methionine deficiency co-treated with Choline deficiency co-treated with Folic Acid deficiency] results in decreased methylation of LUC7L gene (PMID 20938992)
- [Methionine deficiency co-treated with Choline deficiency co-treated with Folic Acid deficiency] results in increased expression of LUM mRNA (PMID 20938992)
- [Methionine deficiency co-treated with Choline deficiency co-treated with Folic Acid deficiency] results in decreased methylation of LXN gene (PMID 20938992)
- [Dietary Fats co-treated with Choline deficiency] results in increased expression of LY6A mRNA (PMID 29246445)
- PANX1 gene mutant form inhibits the reaction [[Dietary Fats co-treated with Choline deficiency] results in increased expression of LY6A mRNA] (PMID 29246445)
- [Methionine deficiency co-treated with Choline deficiency co-treated with Folic Acid deficiency] results in increased expression of LY6C mRNA (PMID 20938992)
- [Methionine deficiency co-treated with Choline deficiency co-treated with Folic Acid deficiency] results in increased expression of LY6D mRNA (PMID 20938992)
- [Methionine deficiency co-treated with Choline deficiency] results in increased expression of LY6G mRNA (PMID 27984176)
- olaparib inhibits the reaction [[Methionine deficiency co-treated with Choline deficiency] results in increased expression of LY6G mRNA] (PMID 27984176)
- [Methionine deficiency co-treated with Choline deficiency co-treated with Folic Acid deficiency] results in increased expression of LY6G6D mRNA (PMID 20938992)
- [Dietary Fats co-treated with Choline deficiency] results in increased expression of LY86 mRNA (PMID 29246445)
- [Methionine deficiency co-treated with Choline deficiency co-treated with Folic Acid deficiency] results in increased expression of LY86 mRNA (PMID 20938992)
- PANX1 gene mutant form inhibits the reaction [[Dietary Fats co-treated with Choline deficiency] results in increased expression of LY86 mRNA] (PMID 29246445)
- [Methionine deficiency co-treated with Choline deficiency co-treated with Folic Acid deficiency] results in increased expression of LYL1 mRNA (PMID 20938992)
- [Methionine deficiency co-treated with Choline deficiency co-treated with Folic Acid deficiency] results in increased expression of LYNX1 mRNA (PMID 20938992)
- [Methionine deficiency co-treated with Choline deficiency co-treated with Folic Acid deficiency] results in increased methylation of LYPLAL1 gene (PMID 20938992)
- [Methionine deficiency co-treated with Choline deficiency co-treated with Folic Acid deficiency] results in increased expression of LYSMD2 mRNA (PMID 20938992)
- [Dietary Fats co-treated with Choline deficiency] results in increased expression of LYZ1 mRNA (PMID 29246445)
- [Methionine deficiency co-treated with Choline deficiency co-treated with Folic Acid deficiency] results in increased expression of LYZ1 mRNA (PMID 20938992)
- PANX1 gene mutant form inhibits the reaction [[Dietary Fats co-treated with Choline deficiency] results in increased expression of LYZ1 mRNA] (PMID 29246445)
- [Methionine deficiency co-treated with Choline deficiency co-treated with Folic Acid deficiency] results in increased expression of LYZ2 mRNA (PMID 20938992)
- [Methionine deficiency co-treated with Choline deficiency co-treated with Folic Acid deficiency] results in decreased methylation of LZTFL1 gene (PMID 20938992)
- [Methionine deficiency co-treated with Choline deficiency co-treated with Folic Acid deficiency] results in decreased methylation of LZTS3 gene (PMID 20938992)
- [Methionine deficiency co-treated with Choline deficiency co-treated with Folic Acid deficiency] results in increased methylation of MAB21L1 gene (PMID 20938992)
- [Methionine deficiency co-treated with Choline deficiency co-treated with Folic Acid deficiency] results in decreased expression of MACO1 mRNA (PMID 20938992)
- [Methionine deficiency co-treated with Choline deficiency co-treated with Folic Acid deficiency] results in decreased methylation of MACROH2A1 gene (PMID 20938992)
- [Methionine deficiency co-treated with Choline deficiency co-treated with Folic Acid deficiency] results in increased expression of MACROH2A3 mRNA (PMID 20938992)
- [Methionine deficiency co-treated with Choline deficiency co-treated with Folic Acid deficiency] results in decreased expression of MADD mRNA (PMID 20938992)
- [Methionine deficiency co-treated with Choline deficiency co-treated with Folic Acid deficiency] results in decreased methylation of MAFB gene (PMID 20938992)
- [Methionine deficiency co-treated with Choline deficiency co-treated with Folic Acid deficiency] results in decreased methylation of MAFF gene (PMID 20938992)
- [Methionine deficiency co-treated with Choline deficiency co-treated with Folic Acid deficiency] results in decreased methylation of MAGED1 gene (PMID 20938992)
- [Methionine deficiency co-treated with Choline deficiency co-treated with Folic Acid deficiency] results in increased expression of MAGED2 mRNA (PMID 20938992)
- [Methionine deficiency co-treated with Choline deficiency co-treated with Folic Acid deficiency] results in increased methylation of MAGEE1 gene (PMID 20938992)
- [Methionine deficiency co-treated with Choline deficiency co-treated with Folic Acid deficiency] results in decreased methylation of MAGI1 gene (PMID 20938992)
- [Methionine deficiency co-treated with Choline deficiency co-treated with Folic Acid deficiency] results in decreased methylation of and results in increased expression of MAL (PMID 20938992)
- [Methionine deficiency co-treated with Choline deficiency co-treated with Folic Acid deficiency] results in decreased methylation of MAL gene (PMID 20938992)
- [Methionine deficiency co-treated with Choline deficiency co-treated with Folic Acid deficiency] results in increased expression of MAL mRNA (PMID 20938992)
- [Methionine deficiency co-treated with Choline deficiency co-treated with Folic Acid deficiency] results in increased expression of MAMDC2 mRNA (PMID 20938992)
- [Methionine deficiency co-treated with Choline deficiency co-treated with Folic Acid deficiency] results in increased methylation of MAML1 gene (PMID 20938992)
- [Methionine deficiency co-treated with Choline deficiency co-treated with Folic Acid deficiency] results in decreased expression of MAN1A mRNA (PMID 20938992)
- [Methionine deficiency co-treated with Choline deficiency co-treated with Folic Acid deficiency] results in decreased methylation of MAN1C1 gene (PMID 20938992)
- [Methionine deficiency co-treated with Choline deficiency co-treated with Folic Acid deficiency] results in decreased methylation of MAN2A1 gene (PMID 20938992)
- [Methionine deficiency co-treated with Choline deficiency co-treated with Folic Acid deficiency] results in decreased expression of MAN2A2 mRNA (PMID 20938992)
- [Methionine deficiency co-treated with Choline deficiency co-treated with Folic Acid deficiency] results in increased expression of MANSC1 mRNA (PMID 20938992)
- [Methionine deficiency co-treated with Choline deficiency co-treated with Folic Acid deficiency] results in increased expression of MAOA mRNA (PMID 20938992)
- [Methionine deficiency co-treated with Choline deficiency co-treated with Folic Acid deficiency] results in decreased methylation of MAP1S gene (PMID 20938992)
- [Methionine deficiency co-treated with Choline deficiency co-treated with Folic Acid deficiency] results in increased expression of MAP2 mRNA (PMID 20938992)
- Choline inhibits the reaction [Sodium Fluoride results in decreased expression of MAP2K1 mRNA] (PMID 27664006)
- [Methionine deficiency co-treated with Choline deficiency co-treated with Folic Acid deficiency] results in decreased expression of MAP2K5 mRNA (PMID 20938992)
- [Methionine deficiency co-treated with Choline deficiency co-treated with Folic Acid deficiency] results in increased expression of MAP3K6 mRNA (PMID 20938992)
- [Methionine deficiency co-treated with Choline deficiency co-treated with Folic Acid deficiency] results in decreased methylation of MAP3K8 gene (PMID 20938992)
- [Methionine co-treated with Choline co-treated with Folic Acid co-treated with Betaine co-treated with Vitamin B 12 co-treated with Zinc] results in decreased expression of MAP4K1 mRNA (PMID 33549593)
- [Methionine deficiency co-treated with Choline deficiency co-treated with Folic Acid deficiency] results in increased expression of MAP4K1 mRNA (PMID 20938992)
- [Methionine deficiency co-treated with Choline deficiency co-treated with Folic Acid deficiency] results in increased expression of MAP4K4 mRNA (PMID 20938992)
- [Methionine deficiency co-treated with Choline deficiency co-treated with Folic Acid deficiency] results in increased methylation of MAP6 gene (PMID 20938992)
- [Methionine deficiency co-treated with Choline deficiency co-treated with Folic Acid deficiency] results in increased methylation of MAP7D1 gene (PMID 20938992)
- [Methionine deficiency co-treated with Choline deficiency co-treated with Folic Acid deficiency] results in increased expression of MAPK13 mRNA (PMID 20938992)
- [Methionine deficiency co-treated with Choline deficiency co-treated with Folic Acid deficiency] results in decreased methylation of MAPK15 gene (PMID 20938992)
- [Methionine deficiency co-treated with Choline deficiency co-treated with Folic Acid deficiency] results in decreased methylation of MAPK4 gene (PMID 20938992)
- [Methionine deficiency co-treated with Choline deficiency] results in increased phosphorylation of MAPK8 protein (PMID 23038002)
- Tamoxifen inhibits the reaction [[Methionine deficiency co-treated with Choline deficiency] results in increased phosphorylation of MAPK8 protein] (PMID 23038002)
- [Methionine deficiency co-treated with Choline deficiency co-treated with Folic Acid deficiency] results in increased expression of MAPK8IP1 mRNA (PMID 20938992)
- [Methionine deficiency co-treated with Choline deficiency co-treated with Folic Acid deficiency] results in decreased methylation of MAPK9 gene (PMID 20938992)
- [Methionine deficiency co-treated with Choline deficiency] results in increased phosphorylation of MAPK9 protein (PMID 23038002)
- Tamoxifen inhibits the reaction [[Methionine deficiency co-treated with Choline deficiency] results in increased phosphorylation of MAPK9 protein] (PMID 23038002)
- [Methionine deficiency co-treated with Choline deficiency co-treated with Folic Acid deficiency] results in increased expression of MARCKS mRNA (PMID 20938992)
- [Methionine deficiency co-treated with Choline deficiency co-treated with Folic Acid deficiency] results in increased methylation of MARK1 gene (PMID 20938992)
- [Methionine deficiency co-treated with Choline deficiency co-treated with Folic Acid deficiency] results in decreased methylation of MARS1 gene (PMID 20938992)
- [Methionine deficiency co-treated with Choline deficiency co-treated with Folic Acid deficiency] results in decreased methylation of MARS2 gene (PMID 20938992)
- [Methionine deficiency co-treated with Choline deficiency co-treated with Folic Acid deficiency] results in increased expression of MARVELD3 mRNA (PMID 20938992)
- [Methionine deficiency co-treated with Choline deficiency co-treated with Folic Acid deficiency] results in increased expression of MAS1 mRNA (PMID 20938992)
- [Methionine deficiency co-treated with Choline deficiency co-treated with Folic Acid deficiency] results in decreased expression of MASP1 mRNA (PMID 20938992)
- [Choline deficiency co-treated with Folic Acid deficiency] affects the expression of MAT1A mRNA (PMID 23439872)
- [Methionine deficiency co-treated with Choline deficiency co-treated with Folic Acid deficiency] results in increased expression of MAT2A mRNA (PMID 20938992)
- [Methionine deficiency co-treated with Choline deficiency co-treated with Folic Acid deficiency] results in increased expression of MATK mRNA (PMID 20938992)
- [Methionine deficiency co-treated with Choline deficiency co-treated with Folic Acid deficiency] results in increased expression of MATN2 mRNA (PMID 20938992)
- [Methionine deficiency co-treated with Choline deficiency co-treated with Folic Acid deficiency] results in decreased expression of MBD1 mRNA (PMID 20938992)
- [Methionine deficiency co-treated with Choline deficiency co-treated with Folic Acid deficiency] results in decreased methylation of MBD2 gene (PMID 20938992)
- [Methionine deficiency co-treated with Choline deficiency co-treated with Folic Acid deficiency] results in decreased methylation of MBNL3 gene (PMID 20938992)
- [Methionine deficiency co-treated with Choline deficiency co-treated with Folic Acid deficiency] results in increased expression of MBOAT1 mRNA (PMID 20938992)
- [Methionine deficiency co-treated with Choline deficiency co-treated with Folic Acid deficiency] results in increased expression of MBOAT2 mRNA (PMID 20938992)
- [Methionine deficiency co-treated with Choline deficiency co-treated with Folic Acid deficiency] results in decreased methylation of MBOAT7 gene (PMID 20938992)
- [Methionine deficiency co-treated with Choline deficiency co-treated with Folic Acid deficiency] results in increased expression of MBP mRNA (PMID 20938992)
- [Methionine deficiency co-treated with Choline deficiency co-treated with Folic Acid deficiency] results in increased methylation of MCAM gene (PMID 20938992)
